Rev1 is essential for DNA damage tolerance and non-templated immunoglobulin gene mutation in a vertebrate cell line
Rev1 is essential for DNA damage tolerance and non-templated immunoglobulin gene mutation in a vertebrate cell line. Laura J. Simpson, et al. EMBO J. 2003 Apr 1;22(7):1654-1664. PMC152905, F6

Fig. 6. Simplified model illustrating lesion channelling between homologous recombination and translesion synthesis. TLS, translesion synthesis; HR, homologous recombination. The effect of deleting (Δ) each gene is given under the gene name. Damage stalling a replication fork can be dealt with by either homologous recombination or post- replication repair. Ablation of genes involved in the ‘early’ stages of either of these pathways (e.g. XRCC2/3 or RAD18) results in lesions being channelled into the other pathway with a consequent increase in the detectable endpoints of those pathways (SCE for homologous recombination, Ig point mutation for translesion synthesis). However, loss of genes in the ‘later’ stages of either pathway (e.g. RAD54 and Rev1) is proposed to result in an intermediate that cannot be subsequently processed by the other pathway.

Candidate Homo sapiens genes, from OCR of the figure and alias matching: XRCC3, XRCC2, RAD18, REV1
